NTS1 receptor
Class: G protein-coupled receptor
Family: Neurotensin receptors
Genes: human NTSR1; mouse Ntsr1; rat Ntsr1

Ligands:
1. Endogenous: large neuromedin N [NTS] (agonist, full agonist; pIC50 7.4; human; PMID 11811984)
2. Endogenous: large neurotensin [NTS] (agonist, full agonist; pIC50 8.7; human; PMID 11811984)
3. Endogenous: neuromedin N [Nts|Nts] (agonist, full agonist; pKi 8.7; rat; PMID 12869647)
4. Endogenous: neurotensin [NTS|Nts|Nts|NTS] (agonist, full agonist; pKi 8.3-9.7; human; PMID 11723247, 10930533)
5. Endogenous: neurotensin [NTS|Nts|Nts|NTS] (agonist, full agonist; pKi 8.2-10.0; rat; PMID 12869647, 10930533, 9632698)
6. ABS-201 (agonist, full agonist; pIC50 8.0; mouse; PMID 22459147, 31770520)
7. ABS-212 (agonist, full agonist; pIC50 7.6; rat; PMID 20481538, 30986796)
8. EISAI-1 (agonist, full agonist; pKi 9.5; rat; PMID 12869647)
9. EISAI-2 (agonist, full agonist; pKi 9.8; rat; PMID 12869647)
10. JMV2004 (agonist, full agonist; pKi 5.7; human; PMID 11723247)
11. JMV431 (agonist, full agonist; pKi 5.3; human; PMID 11723247)
12. JMV449 (agonist, full agonist, selective; pKi 10.0; rat; PMID 12869647)
13. JMV457 (agonist, full agonist; pKi 5.8; human; PMID 11723247)
14. JMV458 (agonist, full agonist; pKi 8.8; human; PMID 11723247)
15. KH28 (agonist, full agonist; pIC50 7.9; human; PMID 16095636)
16. Thr10contulakin-G (agonist, full agonist; pIC50 7.1; rat; PMID 10318778)
17. Thr10contulakin-G (agonist, full agonist; pIC50 7.6; human; PMID 10318778)
18. [125I]neurotensin (human, mouse, rat) (agonist, full agonist; pKd 9.6-9.9; rat; PMID 7746272, 12869647)
19. contulakin-G (agonist, full agonist; pIC50 6.3; rat; PMID 10318778)
20. contulakin-G (agonist, full agonist; pIC50 6.0; human; PMID 10318778)
21. SBI-553 (allosteric modulator; human; PMID 41125894, 31390201)
22. SR142948A (antagonist; pIC50 8.9; human; PMID 9023294)
23. SR48527 (antagonist; pKi 7.1-7.5; rat; PMID 7746272)
24. [3H]meclinertant (antagonist; pKd 8.5; rat; PMID 7746272)
25. meclinertant (antagonist, selective; pIC50 7.5-8.2; human; PMID 9023294)
26. meclinertant (antagonist; pKi 8.4; human; PMID 11723247)
27. meclinertant (antagonist; pKi 8.0-8.6; rat; PMID 7746272, 9632698)

Rank order of potency: neurotensin > neuromedin N (Bovine)
Rank order of potency: neurotensin > neuromedin N (Human)
Rank order of potency: neurotensin > neuromedin N (Mouse)
Rank order of potency: neurotensin > neuromedin N (Rat)